MNXR152170: gamma-glutamylcyclotransferase

Reaction: L-alanine + H(+) + 5-oxo-L-proline = gamma-Glu-Ala
Mass and charge balanced.

The same reaction in each source database:
- BiGG GGLUCT2: L-Alanine + 5-Oxoproline = 5 L Glutamyl L alanine C8H13N2O5
- ModelSEED rxn10753 (gamma-glutamylcyclotransferase; GGLUCT2): 5-L-Glutamyl-L-alanine = L-Alanine + 5-Oxoproline
